Ccdc3 (MGI:MGI:1921436)
Organism: Mus musculus
Type: Gene Ontology causal activity model

Annotated activities:
- Ccdc3 acts causally upstream of or within negative regulation of lipid biosynthetic process (occurs in liver) [PMID 28827783]
- Ccdc3 acts causally upstream of or within negative regulation of gene expression (occurs in liver; input Cidea) [PMID 28827783]
- Ccdc3 acts causally upstream of or within positive regulation of lipid biosynthetic process [PMID 25605713]
- Ccdc3 acts causally upstream of or within negative regulation of gene expression (occurs in liver; input Scd1) [PMID 28827783]
- Ccdc3 acts causally upstream of or within negative regulation of gene expression (occurs in liver; input Fasn) [PMID 28827783]
- Ccdc3 has no recorded molecular function [GO_REF:0000015]
- Ccdc3 acts causally upstream of or within negative regulation of gene expression (occurs in liver; input Srebf1) [PMID 28827783]
- Ccdc3 acts causally upstream of or within negative regulation of gene expression (occurs in liver; input Pparg) [PMID 28827783]
- Ccdc3 acts causally upstream of or within negative regulation of gene expression (occurs in liver; input Cd36) [PMID 28827783]
- Ccdc3 acts causally upstream of or within positive regulation of fat cell differentiation [PMID 25605713]
Other statements:
- Ccdc3 (located in extracellular region) [PMID 25605713]